CCDC24 (coiled-coil domain containing 24)
Signalling relations curated in SPIKE. Organism: Homo sapiens.

- Interacts with: DISC1 (Y2H) [PMID 17145710]